MNXR152244: UDP-glucose:D-glucose-6-phosphate 1-alpha-D-glucosyltransferase

Reaction: UDP + alpha,alpha-trehalose 6-phosphate = D-glucose 6-phosphate + UDP-D-glucose
Not balanced or not checked.
EC numbers: 2.4.1.15 (alpha,alpha-trehalose-phosphate synthase (UDP-forming))

The same reaction in each source database:
- KEGG R06043 (UDP-glucose:D-glucose-6-phosphate 1-alpha-D-glucosyltransferase): UDP-D-glucose + D-Glucose 6-phosphate <=> UDP + Trehalose 6-phosphate
